Organism: Homo sapiens

Regulation collected from pathway and interaction resources:
AR (Androgen receptor) regulates transcription of [this gene product] [HTRIdb; PMID 20610535]
Binding partners, no direction known: TRMT112 [HINT, HuRI, IntAct; PMID 31328227, 34948388, 32296183]

Intercellular roles and location: intracellular

Target: METTL5
Identifier: Q9NRN9
Protein name: rRNA N(6)-adenosine-methyltransferase METTL5